Organism: Homo sapiens
Category: Drug Action

Compounds and other labels in the diagram:
Atorvastatin

Pathway: Atorvastatin Drug Metabolism Action Pathway (SMP0143499, PW145167)